EC 4.2.3.16: (4S)-limonene synthase (BRENDA)
Reaction: geranyl diphosphate = (S)-limonene + diphosphate
Class: Lyases > Carbon-oxygen lyases > Acting on phosphates
Synonyms: (-)-limonene synthase, (4S)-LS, ag9, CsTPS1, EC 4.1.99.10, limonene synthase, LS, MsLS, PsTPS-Lim
KEGG pathways: Biosynthesis of secondary metabolites; Monoterpenoid biosynthesis
MetaCyc pathways: (4R)-carvone biosynthesis; fenchol biosynthesis II; menthol biosynthesis; monoterpene biosynthesis; oleoresin monoterpene volatiles biosynthesis; perillyl aldehyde biosynthesis

Croteau, R.; Alonso, W.R.; Koepp, A.E.; Shim, J.H.; Cane, D.E. Irreversible inactivation of monoterpene cyclases by a mechanism-based inhibitor (1993), Arch. Biochem. Biophys., 307, 397-404.
Organisms: Mentha sp.
Protein: M. spicata
Natural substrates and products: geranyl diphosphate -> (-)-(4S)-limonene + diphosphate
Inhibitors (-): 6-cyclopropylidene-(3E)-methyl-hex-2-en-1-yl diphosphate (Ki: 0.0003 mM, irreversible covalent modification); diethyl dicarbonate; p-hydroxymercuribenzoate
Ki: 0.0003 mM for 6-cyclopropylidene-(3E)-methyl-hex-2-en-1-yl diphosphate (irreversible covalent modification)
Source tissue: leaf (glandular trichome secretory cells)

Bohlmann, J.; Steele C.L.; Croteau, R. Monoterpene synthases from grand fir (Abies grandis): cDNA isolation, characterization, and functional expression of myrcene synthase, (-)-(4S)-limonene synthase, and (-)-(1S,5S)-pinene synthase (1997), J. Biol. Chem., 272, 21784-21792.
Organisms: Abies grandis
Protein: ag10 (O22340) (grand fir)
Natural substrates and products: geranyl diphosphate -> (-)-(4S)-limonene + diphosphate (induced by stem wounding, enhances resistance to insects; product: small amounts of (-)-alpha-pinene, (-)-beta-pinene and beta-phellandrene as side products)
Substrates and products: geranyl diphosphate -> (-)-(4S)-limonene + diphosphate (product: small amounts of (-)-alpha-pinene, (-)-beta-pinene and beta-phellandrene as side products)
Metals and ions: K+ (required, optimum concentration of 0.5 M); Mg2+ (ineffective); Mn2+ (required)
Source tissue: stem
Molecular weight: 73500 Da (calculated MW of recombinant protein expressed in Escherichia coli)
Cloning: expressed in Escherichia coli

Colby, S.M.; Alonso, W.R.; Katahira, E.J.; McGarvey, D.J.; Croteau, R. 4S-limonene synthase from the oil glands of spearmint (Mentha spicata): cDNA isolation, characterization, and bacterial expression of the catalytically active monoterpene cyclase (1993), J. Biol. Chem., 268, 23016-23024.
Organisms: Mentha sp.
Protein: M. spicata
Natural substrates and products: geranyl diphosphate -> (-)-(4S)-limonene + diphosphate (product: small amounts of (-)-alpha-pinene, (-)-beta-pinene and myrcene as side products)
Metals and ions: Mg2+ (cofactor)
Source tissue: leaf (glandular trichome secretory cells)
Molecular weight: 56000 Da (SDS-PAGE, gel filtration); 59800 Da (calculated from cDNA sequence)
Cloning: expressed in Escherichia coli

Yuba, A.; Yazaki, K.; Tabata, M.; Honda, G.; Croteau, R. cDNA cloning, characterization, ana functional expression of 4S-(-)-limonene synthase from Perilla frutescens (1996), Arch. Biochem. Biophys., 332, 280-287.
Organisms: Perilla frutescens
Natural substrates and products: geranyl diphosphate -> (-)-(4S)-limonene + diphosphate
Source tissue: leaf
Cloning: expressed in Escherichia coli

Alonso, W.R.; Rajaonarivony, J.I.M.; Gershenzon, J.; Croteau, R. Purification of 4S-limonene synthase, a monoterpene cyclase from the glandular trichomes pf peppermint (Mentha x piperita) and spearmint (Mentha spicata) (1992), J. Biol. Chem., 267, 7582-7587.
Organisms: Mentha sp.
Protein: M. x piperita and M. spicata
Natural substrates and products: geranyl diphosphate -> (-)-(4S)-limonene + diphosphate (product: small amounts of (-)-alpha-pinene, (-)-beta-pinene and myrcene as side products)
Source tissue: leaf (glandular trichome secretory cells)
Subunits: monomer (1 * 56000, gel filtration, SDS-PAGE)
Molecular weight: 56000 Da (SDS-PAGE, gel filtration)

Rajaonarivony, J.I.M.; Gershenzon, J.; Croteau, R. Characterization and mechanism of (4S)-limonene synthase, a monoterpene cyclase from the glandular trichomes of peppermint (Mentha x piperita) (1992), Arch. Biochem. Biophys., 296, 49-57.
Organisms: Mentha sp.
Protein: M. x piperita
Natural substrates and products: geranyl diphosphate -> (-)-(4S)-limonene + diphosphate (product: small amounts of (-)-alpha-pinene, (-)-beta-pinene and myrcene as side products)
Substrates and products: (3R)-linalyl diphosphate -> ?; (3S)-linalyl diphosphate -> ?; neryl diphosphate -> ?
Metals and ions: Mg2+ (Mn2+ preferred); Mn2+ (required, optimum activity with 2 mM, inhibitory at higher concentrations); Ca2+, Cd2+, Co2+, Cu2+, Fe2+, Ni2+, Zn2+ activated less than 5%
Activators (+): Sodium phosphate (stimulating at low concentrations)
Inhibitors (-): benzyl bromide; diethyl dicarbonate; linalyl sulfonium ion; N-ethylmaleimide (reversible by cysteine treatment); p-hydroxymercuribenzoate (pretreatment with geranyl diphosphate and MnCl2 prevents inhibition); Sodium diphosphate (Ki: 1 mM); Sodium phosphate (Ki: 30 mM)
Ki: 1 mM for Sodium diphosphate; 30 mM for Sodium phosphate
KM: 0.001 mM for neryl diphosphate; 0.0018 mM for geranyl diphosphate; 0.0019 mM for (3R)-linalyl diphosphate; 0.0023 mM for (3S)-linalyl diphosphate
Source tissue: leaf
pH optimum: 6.7
pH range: 6.1-7.2 (half maximum activity at both pH)
Stability: unstable in crude secretory cell extract, stable after DEAE-cellulose chromatography
Storage: 4°C, stable for 1 week without loss of activity after DEAE-cellulose chromatography
Purification: partial

Alonso, W.R.; Crock, J.E.; Cotreau, R. Production and characterization of polyclonal antibodies in rabbits to 4S-limonene synthase from spearmint (Mentha spicata) (1993), Arch. Biochem. Biophys., 301, 58-63.
Organisms: Mentha sp.
Protein: M. spicata
Natural substrates and products: geranyl diphosphate -> (-)-(4S)-limonene + diphosphate
Source tissue: leaf
Molecular weight: 56000 Da (SDS-PAGE)

Adam, K.P.; Crock, J.; Croteau, R. Partial purification and characterization of a monoterpene cyclase, limonene synthase, from the liverwort Ricciocarpos natans (1996), Arch. Biochem. Biophys., 332, 352-356.
Organisms: Ricciocarpos natans
Natural substrates and products: geranyl diphosphate -> (-)-(4S)-limonene + diphosphate
Metals and ions: Mg2+ (can substitute for Mn2+); Mn2+ (required)
KM: 0.00125 mM for geranyl diphosphate
Molecular weight: 51000 Da (gel filtration)
pH optimum: 6.5
pH stability: 7 (most stable)
Purification: partial

Turner, G.; Gershenzon, J.; Nielson, E.E.; Froehlich, J.E.; Croteau, R. Limonene synthase, the enzyme responsible for monoterpene biosynthesis in peppermint, is localized to leucoplasts of the oil gland secretory cells (1999), Plant Physiol., 120, 879-886.
Organisms: Mentha sp.
Protein: M. x piperita
Natural substrates and products: geranyl diphosphate -> (-)-(4S)-limonene + diphosphate (essential for menthol production)
Substrates and products: geranyl diphosphate -> (-)-(4S)-limonene + diphosphate
Localisation: leucoplast
Source tissue: leaf (glandular trichome secretory cells)
Molecular weight: 56000 Da (SDS-PAGE)
Purification: partial

Rajaonarivony, J.I.M.; Gershenzon, J.; Miyazaki, J.; Croteau, R. Evidence for an essential histidine residue in 4S-limonene synthase and other terpene cyclases (1992), Arch. Biochem. Biophys., 299, 77-82.
Organisms: Mentha sp.
Protein: M. x piperita
Natural substrates and products: geranyl diphosphate -> (-)-(4S)-limonene + diphosphate
Substrates and products: geranyl diphosphate -> (-)-(4S)-limonene + diphosphate ((3S)-linalyl diphosphate as intermediate)
Metals and ions: Mn2+ (required)
Inhibitors (-): diethyl dicarbonate (reversible with hydroxylamine, pretreatment with geranyl diphosphate and MnCl2 prevents inhibition); linalyl sulfonium ion; p-hydroxymercuribenzoate
Source tissue: leaf

Maruyama, T.; Ito, M.; Kiuchi, F.; Honda, G. Molecular cloning, functional expression and characterization of D-limonene synthase from Schizonepeta tenuifolia (2001), Biol. Pharm. Bull., 24, 373-377.
Organisms: Agastache rugosa
Substrates and products: geranyl diphosphate -> (-)-(4S)-limonene + diphosphate
Molecular weight: 70000 Da (SDS-PAGE)

Schwab, W.; Williams, D.C.; Davis, E.M.; Croteau, R. Mechanism of monoterpene cyclization: Stereochemical aspects of the transformation of noncyclizable substrate analogs by recombinant (-)-limonene synthase, (+)-bornyl diphosphate synthase, and (-)-pinene synthase (2001), Arch. Biochem. Biophys., 392, 123-136.
Organisms: Mentha spicata
Protein: spearmint
Substrates and products: 6,7-dihydrogeranyl diphosphate -> ? (reaction yields only achiral, olefin products from 6,7-dehydrogeranyl diphosphate, no significant amounts of terpenols or homoterpenols are formed); geranyl diphosphate -> (-)-(4S)-limonene + diphosphate

Katoh S.;Hyatt D.;Croteau R. Altering product outcome in Abies grandis (-)-limonene synthase and (-)-limonene/(-)-alpha-pinene synthase by domain swapping and directed mutagenesis (2004), Arch. Biochem. Biophys., 425, 65-76.
Organisms: Abies grandis
Protein: grand fir
Substrates and products: geranyl diphosphate -> (-)-(4S)-limonene + diphosphate
Variants: exchange of the predicted helix D through F region gives rise to an (-)-limonene/(-)-alpha-pinene synthase product outcome

Schwab W.;Williams DC, Croteau R. Mechanism of monoterpene cyclization: stereochemistry of the transformation of noncyclizable substrate analogs by recombinant (-)-limonene synthase, (+)-bornyl diphosphate synthase, and (-)-pinene synthase (2002), J. Mol. Catal. B, 19, 415-421.
Organisms: Mentha spicata
Protein: spearmint
Substrates and products: 6,7-dihydrogeranyl diphosphate -> ?; geranyl diphosphate -> (-)-(4S)-limonene + diphosphate (cyclization proceeds via preliminary isomerization to the bound tertiary intermediate 3S-linalyl diphosphate)
Cloning: expressed in Escherichia coli

Martin, D.M.; Faeldt, J.; Bohlmann, J. Functional characterization of nine Norway spruce TPS genes and evolution of gymnosperm terpene synthases of the TPS-d subfamily (2004), Plant Physiol., 135, 1908-1927.
Organisms: Picea abies
Protein: TPS-Lim (Q675L1)
Cloning: expression in Escherichia coli
Names used: (-)-limonene synthase

Gunnewich, N.; Page, J.E.; Kollner, T.G.; Degenhardt, J.; Kutchan, T.M. Functional expression and characterization of trichome-specific (-)-limonene synthase and (+)-alpha-pinene synthase from Cannabis sativa (2007), Nat. Prod. Commun., 2, 223-232.
Organisms: Cannabis sativa
Protein: L. cv. Skunk
Substrates and products: geranyl diphosphate -> (4S)-limonene + diphosphate
KM: 0.0068 mM for geranyl diphosphate
Source tissue: trichome
pH optimum: 6.5
Temperature optimum: 40 °C
Names used: (-)-limonene synthase; CsTPS1

Byun-McKay, A.; Godard, K.A.; Toudefallah, M.; Martin, D.M.; Alfaro, R.; King, J.; Bohlmann, J.; Plant, A.L. Wound-induced terpene synthase gene expression in Sitka spruce that exhibit resistance or susceptibility to attack by the white pine weevil (2006), Plant Physiol., 140, 1009-1021.
Organisms: Picea sitchensis
Protein: TPS-Lim (Q20HU7) (Bong. Carr.)
Names used: (-)-limonene synthase; PsTPS-Lim

Hyatt, D.C.; Youn, B.; Zhao, Y.; Santhamma, B.; Coates, R.M.; Croteau, R.B.; Kang, C. Structure of limonene synthase, a simple model for terpenoid cyclase catalysis (2007), Proc. Natl. Acad. Sci. USA, 104, 5360-5365.
Organisms: Mentha spicata
Crystal structure: crystal structure at 2.7 A resolution in two forms liganded to the substrate and intermediate analogs, 2-fluorogeranyl diphosphate and 2-fluorolinalyl diphosphate, respectively
Names used: (4S)-LS

Munoz-Bertomeu, J.; Ros, R.; Arrillaga, I.; Segura, J. Expression of spearmint limonene synthase in transgenic spike lavender results in an altered monoterpene composition in developing leaves (2008), Metab. Eng., 10, 166-177.
Organisms: Mentha spicata
Protein: transgenic spike lavender plants expressing the limonene synthase gene from spearmint
Natural substrates and products: geranyl diphosphate -> limonene + diphosphate (step 3 and 4 of monoterpene biosynthesis, geranyl diphosphate is first ionized and isomerized to produce linalyl diphosphate, which either produces the acyclic monoterpenes or the alpha-terpinyl cation, the universal intermediate for cyclic monoterpenes and transformation of the parent structures to various derivatives; product: limonene is a cyclic monoterpene, minor constituent of the spike lavender oil); overexpression of the LS does not alter the photosynthetic pigment content of spike lavender leaves
Specific activity: increase in the expression of the spearmint LS cDNA at the different leaf developmental stages is accompanied with increases in the limonene content of transgenic spike lavender lines; leaves of transgenic plants contain increased limonene contents (more than 450% increase compared to controls) that correlates with the highest transcript accumulation of the LS gene.; the effect of the LS expression on oil composition decreases with leaf age as compared to the control; transgenic T0 spike lavender lines overexpressing MsLS show quantitative and qualitative alterations in their terpene profiles, particularly increased amounts of limonene as compared to controls (from 19.05% to 53.97% and from 12.50% to 83.33% in pooled leaves and flowers, respectively). The levels of other monoterpene pathway components are not consistently altered in either leaf or flower oils
Localisation: plastid
Source tissue: flower; leaf (the first two pairs of leaves from 40-day-old seedlings are used as primary explants for transformation); seed (from natural populations, germinated under sterile conditions); stem
Cloning: Agrobacterium-mediated transformation and regeneration of spike lavender is carried out and the transgenic Lavandula latifolia plants express the limonene synthase gene from Mentha spicata. Expression of limonene synthase in transgenic spike lavender results in an altered monoterpene composition in developing leaves, but does not consistently affect essential oil profile in pooled leaves and flowers of transgenic generation T0.
Application: agriculture (putative production of transgenic aromatic plants overexpressing monoterpene synthases); industry (limonene is an aromatic component in numerous products like beverages and cosmetics)
Names used: limonene synthase; LS; MsLS

Bohlmann, J.; Phillips, M.; Ramachandiran, V.; Katoh, S.; Croteau, R. cDNA cloning, characterization, and functional expression of four new monoterpene synthase members of the Tpsd gene family from grand fir (Abies grandis) (1999), Arch. Biochem. Biophys., 368, 232-243.
Organisms: Abies grandis
Protein: ag9 (Q9M7D0)
Substrates and products: geranyl diphosphate -> (-)-limonene + diphosphate (product: 42% terpinolene, 18% (-)-alpha-pinene, 11% (-)-limonene, 10% (-)-beta-pinene plus several minor products); entire product set is derived in stereochemically consistent fashion via (-)-3S-linalyl diphosphate as intermediate
Post-translational modification: proteolytic modification (sequence contains a putative plastid targeting signal)
Cloning: expression in Escherichia coli
Names used: ag9

Ohara, K.; Matsunaga, E.; Nanto, K.; Yamamoto, K.; Sasaki, K.; Ebinuma, H.; Yazaki, K. Monoterpene engineering in a woody plant Eucalyptus camaldulensis using a limonene synthase cDNA (2010), Plant Biotechnol. J., 8, 28-37.
Organisms: Perilla frutescens
Cloning: expressed in Eucalyptus camaldulensis
Names used: limonene synthase

Dolzhenko, Y.; Bertea, C.M.; Occhipinti, A.; Bossi, S.; Maffei, M.E. UV-B modulates the interplay between terpenoids and flavonoids in peppermint (Mentha x piperita L.) (2010), J. Photochem. Photobiol. B Biol., 100, 67-75.
Organisms: Mentha x piperita
Expression: the expression of (4S)-limonene synthase, 2-C-methyl-D-erythritol-2,4-cyclodiphosphate synthase Mds, (+)-pulegone reductase Pr, and (+)-menthofuran synthase Mfs do not show significant changes upon UV-B irradioation of field-grown and growth chamber plants
Application: agriculture (UV-B irradiation differentially modulates the expression of genes involved in peppermint essential oil biogenesis and the content of UV-B absorbing flavonoids. Plants grown in field are better adapted to increasing UV-B irradiation than plants cultivated in growth chambers)

Alonso-Gutierrez, J.; Chan, R.; Batth, T.S.; Adams, P.D.; Keasling, J.D.; Petzold, C.J.; Lee, T.S. Metabolic engineering of Escherichia coli for limonene and perillyl alcohol production (2013), Metab. Eng., 19, 33-41.
Organisms: Mentha spicata
Cloning: expression in Escherichia coli
Application: synthesis (engineering of Echerichia coli with a heterologous mevalonate pathway and limonene synthase for production of limonene followed by coupling with a cytochrome P450,which specifically hydroxylates limonene to produce perillyl alcohol. A strain containing all mevalonate pathway genes in a single plasmid produces limonene at titers over 400 mg/l from glucose. Incorporation of a cytochrome P450 to hydroxylate limonene yields approximately 100mg/l of perilyl alcohol)

Fukushima, A.; Nakamura, M.; Suzuki, H.; Saito, K.; Yamazaki, M. High-throughput sequencing and de novo assembly of red and green forms of the Perilla frutescens var. crispa transcriptome (2015), PLoS ONE, 10, e0129154 .
Organisms: Perilla frutescens var. crispa
Natural substrates and products: geranyl diphosphate -> (S)-limonene + diphosphate (important step in the biosynthesis of perillaldehyde)
Function: metabolism (important step in the biosynthesis of perillaldehyde)
Expression: up-regulated (significantly greater up-regulation in green form of the plant than in the red form of plants)
Names used: limonene synthase